(Gal)3 (Glc)1 (GlcNAc)2 (LFuc)2
KEGG glycan G01442

[Properties]
* Mass: 1365.3
* Composition: (Gal)3 (Glc)1 (GlcNAc)2 (LFuc)2

[Cross-references]
* CCSD
* :
* 1589
* 4597
* 5017
* 6737
* 18746
* 21010
* 28861
* 38488
* GlyTouCan:
* G63053GR
* JCGGDB:
* JCGG-STR008737
